ECM5 (SGD:S000004788)
Organism: Saccharomyces cerevisiae S288C
Type: Gene Ontology causal activity model

Annotated activities:
- ECM5 acts in cellular response to oxidative stress [PMID 23878396]
- ECM5 has zinc ion binding [PMID 30358795]
Other statements:
- ECM5 (located in cytoplasm) [PMID 22842922]
- ECM5 (located in nucleus) [PMID 14562095]
- ECM5 (part of Snt2C complex) [PMID 19040720]